Text mining of the figure suggests these Homo sapiens genes: IRAK1, IRAK4, MYD88, TRAF6, TAB2, TAB3, ACE, IL1B

Caption: Proposed model for the protective effects of high levels of cardiorespiratory fitness on proinflammatory responses after infection by SARS‐CoV‐2. Binding of the virus SARS‐CoV‐2 to the angiotensin converting enzyme 2 (ACE2) receptor activates the inflammasome, causing the symptomatology in the lungs characteristic of the COVID‐19. Lipopolysaccharide (LPS), and possibly SARS‐CoV‐2, bind to the Toll‐like receptors (TLR) to activate the inflammation pathway. Myeloid differentiation primary response 88 (MyD88) or TIR domain‐containing adapter‐inducing interferon‐β (TRIF) activates tumor necrosis factor receptor associated factor 6 (TRAF6), which in turn stimulates caspase 1, inducing the activation of the inflammasomes as well as tumor growth factor‐β–activated kinase (TAK) and I kappa B kinase (IKK). This cascade ultimately initiates the activation of nuclear factor‐kappa B (NF‐κB) in the nucleus. Subsequently, proinflammatory cytokines, such as tumor necrosis factor‐alpha (TNFα), IL‐6, and IL‐1β, initiate the inflammatory processes in the lung, giving rise to the classic COVID‐19 symptoms. A high level of cardiorespiratory fitness at the onset of symptoms may reduce the susceptibility to infection and be beneficial for host immune defense against a proinflammatory state. Exercise training may act to reduce inflammatory pathways via the following three putative mechanisms: (1) by reducing the expression of the TLRs; (2) by increasing the levels of anti‐inflammatory cytokines such as IL‐10 and IL‐37, which in turn will inhibit the TLR‐inflammation pathway and counteract the inflammatory response induced by the inflammasomes; and (3) by activating the AMPK‐activated protein kinase (AMPK) in the lung, reducing the inflammatory processes by allowing for the transformation of Ang II to Ang 1‐7. [Color figure can be viewed at wileyonlinelibrary.com]
Paper: Does High Cardiorespiratory Fitness Confer Some Protection Against Proinflammatory Responses After Infection by SARS‐CoV‐2?. Hermann Zbinden‐Foncea, et al. Obesity (Silver Spring). 2020 Apr 23 ;28(8):1378-1381. PMC7264673, F1
Pathway figure: Does High Cardiorespiratory Fitness Confer Some Protection Against Proinflammatory Responses After Infection by SARS‐CoV‐2?
